Organism: Homo sapiens
Source: DisGeNet, disease

Members (3):
NECTIN1, SCN8A, SCN9A

Category: Herpesviridae Infections